Organism: Geobacillus thermodenitrificans (strain NG80-2)

Member: Pyridoxal 5'-phosphate synthase subunit PdxS, gene pdxS (GTNG_0011), UniProt A4IJ94, EC 4.3.3.6
  aldehydo-D-ribose 5-phosphate + D-glyceraldehyde 3-phosphate + L-glutamine = pyridoxal 5'-phosphate + L-glutamate + phosphate + 3 H2O + H(+) [RHEA:31507]
  Function: Catalyzes the formation of pyridoxal 5'-phosphate from ribose 5-phosphate (RBP), glyceraldehyde 3-phosphate (G3P) and ammonia. The ammonia is provided by the PdxT subunit. Can also use ribulose 5-phosphate and dihydroxyacetone phosphate as substrates, resulting from enzyme-catalyzed isomerization of RBP and G3P, respectively.
  Evidence for the pathway: by sequence model
Member: Pyridoxal 5'-phosphate synthase subunit PdxT, gene pdxT (GTNG_0012), UniProt A4IJ95, EC 4.3.3.6, 3.5.1.2
  aldehydo-D-ribose 5-phosphate + D-glyceraldehyde 3-phosphate + L-glutamine = pyridoxal 5'-phosphate + L-glutamate + phosphate + 3 H2O + H(+) [RHEA:31507]
  L-glutamine + H2O = L-glutamate + NH4(+) [RHEA:15889]
  Evidence for the pathway: by sequence model

Pathway: pyridoxal 5'-phosphate biosynthesis (cofactor biosynthesis) in Geobacillus thermodenitrificans (strain NG80-2).
